IL25: innate immunity interactions
Curated in InnateDB. Organism: Homo sapiens.

- Complex of 3 interactors (physical association). surface plasmon resonance, PMID 19838198
- IL25 interacts with IL17RB (physical association). fluorescence-activated cell sorting, epithelial cell, embryonic kidney cell line, PMID 11058597; pull down, PMID 11058597